A KEGG ortholog group

Name of this ortholog: transmembrane protein 134
KEGG ortholog K29011
Symbol: TMEM134

Genes in model organisms
* Homo sapiens (human): TMEM134
* Drosophila melanogaster (fruit fly): CG12025
* Rattus norvegicus (rat): Tmem134
